Pathway figure: Scheme demonstrating mechanisms used by natural compounds to drive changes in the epigenome
Paper: Epigenetic mechanisms in anti-cancer actions of bioactive food components – the implications in cancer prevention. B Stefanska, et al. Br J Pharmacol. 2012 Sep;167(2):279-297. PMC3481038, Figure 2
Text mining of the figure suggests these Homo sapiens genes: PCNA, PTEN, COMT, DNMT1

Caption: Scheme demonstrating mechanisms used by natural compounds to drive changes in the epigenome. (A) Reciprocal interconnections between all the components of the epigenome: DNA methylation, histone modifications and non-coding RNAs. Compounds driving changes in DNA methylation patterns may have indirect effects on other epigenetic components and vice versa. (B) PCNA is crucial for DNMT1 activity during replication when DNA methylation pattern is copied from a parental to a daughter DNA strand. p21 competes with DNMT1 for the same binding site on PCNA, which impairs DNMT1 activity. Compounds that lead to an increase in p21 expression can affect DNA methylation. Several natural agents such as curcumin and EGCG bind to the DNMT1 catalytic domain and impair its enzymatic activity. (C) AP-1 binding sites have been identified within the DNMT1 regulatory region. Compounds that inhibit the MAPK signalling pathway by, for example, up-regulating PTEN can attenuate DNMT1 transcription. (D) Compounds with a catechol group are excellent substrates for catechol-O-methyltransferase (COMT) that catalyzes their methylation. The COMT-mediated methylation reaction results in depletion of the methyl donor SAM and formation of SAH, which is a potent feedback inhibitor of DNA methylation.
